HEx-pks23 polyketide biosynthetic gene cluster from Endocarpon pusillum Z07020 (MIBiG BGC0002215)

Organism: Endocarpon pusillum Z07020 (NCBI taxon 1263415)
Biosynthetic class: PKS
Locus: KE720645.1, positions 48853-80314
Annotation: completeness unknown, quality questionable.

Compounds
HEx-pks23 polyketide

Genes, in cluster order
EPUS_05787 (ERF77218.1; 264 aa, - strand): hypothetical protein. predicted role: biosynthetic, additional; domain order PKS_KR
EPUS_05788 (ERF77219.1; 780 aa, - strand): hypothetical protein
EPUS_05789 (ERF77220.1; 520 aa, - strand): hypothetical protein. predicted role: biosynthetic, additional; domains p450
EPUS_05790 (ERF77221.1; 2164 aa, - strand): hypothetical protein. predicted role: biosynthetic; domain order SAT - PKS_KS(Iterative-KS) - PKS_AT - PT - ACP - ACP - Thioesterase
EPUS_05791 (ERF77222.1; 143 aa, - strand): hypothetical protein
EPUS_05792 (ERF77223.1; 381 aa, - strand): hypothetical protein. predicted role: other
EPUS_05793 (ERF77224.1; 359 aa, + strand): hypothetical protein. predicted role: biosynthetic, additional; domains Fe-ADH
EPUS_05794 (ERF77225.1; 436 aa, - strand): hypothetical protein. predicted role: biosynthetic, additional
EPUS_05795 (ERF77226.1; 339 aa, - strand): hypothetical protein. predicted role: biosynthetic, additional; domain order PKS_ER

References: PMID 29651464